Surface-Active Agents
Oryzias latipes, Comparative Toxicogenomics Database, MeSH D013501

Surface-Active Agents results in decreased expression of mRNA:
- ABHD4, ACBD5, ACTR3, ADHFE1, BDH1, CDC16, CDX1B, CYP2U1, DAP, DCBLD2, DHRS9, FAHD2A, FGGY, FRZB, GCAT, HNF4A, ID4, KNG1, MAF1, NCLN, OXCT1A, PGRMC1, PLA2G12B, RAB18, SCARB2, SF1, SLC25A36, SLC38A4, SSR1, TALDO1, TAX1BP1, XYLB, ZFP622 (PMID 22467014)

Surface-Active Agents results in increased expression of mRNA:
- ARFIP2, ATP1B3, BRD7, BTG3, CACNG8, CBX7, DAG1, DBT, EBF1, FAM83G, FSTL5, KFH-G, KLHL20, L3MBTL4, MAPK3, MAPK8IP3, MATN4, MIPB, MTMR10, MYH9, PM20D1, PRKRA, SIRT6, STX1A, TIMP3, WASF2 (PMID 22467014)

Interactions in context:
- [Surface-Active Agents co-treated with Glyphosate] results in decreased expression of ABHD4 mRNA (PMID 22467014)
- [Surface-Active Agents co-treated with Glyphosate] results in increased expression of ACADL mRNA (PMID 22467014)
- [Surface-Active Agents co-treated with Glyphosate] results in increased expression of AGMO mRNA (PMID 22467014)
- [Surface-Active Agents co-treated with Glyphosate] results in increased expression of AKR1A1A mRNA (PMID 22467014)
- [Surface-Active Agents co-treated with Glyphosate] results in increased expression of ALDH3B1 mRNA (PMID 22467014)
- [Surface-Active Agents co-treated with Glyphosate] results in increased expression of ANGPTL7 mRNA (PMID 22467014)
- [Surface-Active Agents co-treated with Glyphosate] results in increased expression of ARFIP1 mRNA (PMID 22467014)
- [Surface-Active Agents co-treated with Glyphosate] results in increased expression of ATAD5 mRNA (PMID 22467014)
- [Surface-Active Agents co-treated with Glyphosate] results in increased expression of ATL2 mRNA (PMID 22467014)
- [Surface-Active Agents co-treated with Glyphosate] results in increased expression of ATP1A1A.4 mRNA (PMID 22467014)
- [Surface-Active Agents co-treated with Glyphosate] results in increased expression of BCL11B mRNA (PMID 22467014)
- [Surface-Active Agents co-treated with Glyphosate] results in increased expression of C1QTNF4 mRNA (PMID 22467014)
- [Surface-Active Agents co-treated with Glyphosate] results in increased expression of C8A mRNA (PMID 22467014)
- [Surface-Active Agents co-treated with Glyphosate] results in increased expression of C8B mRNA (PMID 22467014)
- [Surface-Active Agents co-treated with Glyphosate] results in increased expression of C9 mRNA (PMID 22467014)
- [Surface-Active Agents co-treated with Glyphosate] results in increased expression of CBLN2 mRNA (PMID 22467014)
- [Surface-Active Agents co-treated with Glyphosate] results in increased expression of CD68 mRNA (PMID 22467014)
- [Surface-Active Agents co-treated with Glyphosate] results in increased expression of CDH2 mRNA (PMID 22467014)
- [Surface-Active Agents co-treated with Glyphosate] results in increased expression of CLINT1A mRNA (PMID 22467014)
- [Surface-Active Agents co-treated with Glyphosate] results in increased expression of COL1A1B mRNA (PMID 22467014)
- [Surface-Active Agents co-treated with Glyphosate] results in increased expression of COL1A2 mRNA (PMID 22467014)
- [Surface-Active Agents co-treated with Glyphosate] results in decreased expression of CORO1B mRNA (PMID 22467014)
- [Surface-Active Agents co-treated with Glyphosate] results in increased expression of CPN1 mRNA (PMID 22467014)
- [Surface-Active Agents co-treated with Glyphosate] results in increased expression of CYB5B mRNA (PMID 22467014)
- [Surface-Active Agents co-treated with Glyphosate] results in increased expression of DDR2 mRNA (PMID 22467014)
- [Surface-Active Agents co-treated with Glyphosate] results in increased expression of DDX5 mRNA (PMID 22467014)
- [Surface-Active Agents co-treated with Glyphosate] results in increased expression of DQX1 mRNA (PMID 22467014)
- [Surface-Active Agents co-treated with Glyphosate] results in decreased expression of DUSP2 mRNA (PMID 22467014)
- [Surface-Active Agents co-treated with Glyphosate] results in increased expression of DUSP26 mRNA (PMID 22467014)
- [Surface-Active Agents co-treated with Glyphosate] results in increased expression of ENO1 mRNA (PMID 22467014)
- [Surface-Active Agents co-treated with Glyphosate] results in decreased expression of F11 mRNA (PMID 22467014)
- [Surface-Active Agents co-treated with Glyphosate] results in increased expression of F7 mRNA (PMID 22467014)
- [Surface-Active Agents co-treated with Glyphosate] results in increased expression of FIBCD1 mRNA (PMID 22467014)
- [Surface-Active Agents co-treated with Glyphosate] results in increased expression of FKBP5 mRNA (PMID 22467014)
- [Surface-Active Agents co-treated with Glyphosate] results in increased expression of FRRS1 mRNA (PMID 22467014)
- [Surface-Active Agents co-treated with Glyphosate] results in increased expression of FSD1 mRNA (PMID 22467014)
- [Surface-Active Agents co-treated with Glyphosate] results in increased expression of FUCA2 mRNA (PMID 22467014)
- [Surface-Active Agents co-treated with Glyphosate] results in increased expression of GOLGA7 mRNA (PMID 22467014)
- [Surface-Active Agents co-treated with Glyphosate] results in increased expression of HDGFL2 mRNA (PMID 22467014)
- [Surface-Active Agents co-treated with Glyphosate] results in increased expression of IGFALS mRNA (PMID 22467014)
- [Surface-Active Agents co-treated with Glyphosate] results in increased expression of IL4I1 mRNA (PMID 22467014)
- [Surface-Active Agents co-treated with Glyphosate] results in increased expression of IMPA1 mRNA (PMID 22467014)
- [Surface-Active Agents co-treated with Glyphosate] results in increased expression of ING5 mRNA (PMID 22467014)
- [Surface-Active Agents co-treated with Glyphosate] results in increased expression of IVD mRNA (PMID 22467014)
- [Surface-Active Agents co-treated with Glyphosate] results in increased expression of KCNA2 mRNA (PMID 22467014)
- [Surface-Active Agents co-treated with Glyphosate] results in increased expression of KFH-G mRNA (PMID 22467014)
- [Surface-Active Agents co-treated with Glyphosate] results in increased expression of KIRREL1 mRNA (PMID 22467014)
- [Surface-Active Agents co-treated with Glyphosate] results in increased expression of LDHD mRNA (PMID 22467014)
- [Surface-Active Agents co-treated with Glyphosate] results in increased expression of LECT2 mRNA (PMID 22467014)
- [Surface-Active Agents co-treated with Glyphosate] results in increased expression of LPAR5A mRNA (PMID 22467014)
- [Surface-Active Agents co-treated with Glyphosate] results in increased expression of LRIG3 mRNA (PMID 22467014)
- [Surface-Active Agents co-treated with Glyphosate] results in increased expression of MAP7D1 mRNA (PMID 22467014)
- [Surface-Active Agents co-treated with Glyphosate] results in increased expression of MAPK8IP3 mRNA (PMID 22467014)
- [Surface-Active Agents co-treated with Glyphosate] results in increased expression of MATN4 mRNA (PMID 22467014)
- [Surface-Active Agents co-treated with Glyphosate] results in increased expression of MDH1B mRNA (PMID 22467014)
- [Surface-Active Agents co-treated with Glyphosate] results in increased expression of MED17 mRNA (PMID 22467014)
- [Surface-Active Agents co-treated with Glyphosate] results in increased expression of MIPB mRNA (PMID 22467014)
- [Surface-Active Agents co-treated with Glyphosate] results in increased expression of MPPE1 mRNA (PMID 22467014)
- [Surface-Active Agents co-treated with Glyphosate] results in increased expression of MRRF mRNA (PMID 22467014)
- [Surface-Active Agents co-treated with Glyphosate] results in increased expression of MSTO1 mRNA (PMID 22467014)
- [Surface-Active Agents co-treated with Glyphosate] results in increased expression of MT mRNA (PMID 22467014)
- [Surface-Active Agents co-treated with Glyphosate] results in increased expression of MTPN mRNA (PMID 22467014)
- [Surface-Active Agents co-treated with Glyphosate] results in increased expression of MYOC mRNA (PMID 22467014)
- [Surface-Active Agents co-treated with Glyphosate] results in increased expression of NCAM1 mRNA (PMID 22467014)
- [Surface-Active Agents co-treated with Glyphosate] results in increased expression of NCAN mRNA (PMID 22467014)
- [Surface-Active Agents co-treated with Glyphosate] results in increased expression of NDRG1 mRNA (PMID 22467014)
- [Surface-Active Agents co-treated with Glyphosate] results in decreased expression of NFKBIZ mRNA (PMID 22467014)
- [Surface-Active Agents co-treated with Glyphosate] results in increased expression of NFS1 mRNA (PMID 22467014)
- [Surface-Active Agents co-treated with Glyphosate] results in increased expression of NINJ2 mRNA (PMID 22467014)
- [Surface-Active Agents co-treated with Glyphosate] results in increased expression of NSUN6 mRNA (PMID 22467014)
- [Surface-Active Agents co-treated with Glyphosate] results in increased expression of NUAK2 mRNA (PMID 22467014)
- [Surface-Active Agents co-treated with Glyphosate] results in increased expression of NUCB2A mRNA (PMID 22467014)
- [Surface-Active Agents co-treated with Glyphosate] results in increased expression of P2RX1 mRNA (PMID 22467014)
- [Surface-Active Agents co-treated with Glyphosate] results in increased expression of PACSIN1 mRNA (PMID 22467014)
- [Surface-Active Agents co-treated with Glyphosate] results in increased expression of PAH mRNA (PMID 22467014)
- [Surface-Active Agents co-treated with Glyphosate] results in increased expression of PHF14 mRNA (PMID 22467014)
- [Surface-Active Agents co-treated with Glyphosate] results in increased expression of PITPNC1 mRNA (PMID 22467014)
- [Surface-Active Agents co-treated with Glyphosate] results in increased expression of PKM mRNA (PMID 22467014)
- [Surface-Active Agents co-treated with Glyphosate] results in increased expression of PLPP1 mRNA (PMID 22467014)
- [Surface-Active Agents co-treated with Glyphosate] results in decreased expression of PNPLA4 mRNA (PMID 22467014)
- [Surface-Active Agents co-treated with Glyphosate] results in increased expression of POLD1 mRNA (PMID 22467014)
- [Surface-Active Agents co-treated with Glyphosate] results in increased expression of PRKCBP1L mRNA (PMID 22467014)
- [Surface-Active Agents co-treated with Glyphosate] results in increased expression of PRKRA mRNA (PMID 22467014)
- [Surface-Active Agents co-treated with Glyphosate] results in increased expression of PRSS35 mRNA (PMID 22467014)
- [Surface-Active Agents co-treated with Glyphosate] results in increased expression of PSMB7 mRNA (PMID 22467014)
- [Surface-Active Agents co-treated with Glyphosate] results in increased expression of RAB27A mRNA (PMID 22467014)
- [Surface-Active Agents co-treated with Glyphosate] results in decreased expression of RHOQ mRNA (PMID 22467014)
- [Surface-Active Agents co-treated with Glyphosate] results in increased expression of RNF115 mRNA (PMID 22467014)
- [Surface-Active Agents co-treated with Glyphosate] results in increased expression of RPE65 mRNA (PMID 22467014)
- [Surface-Active Agents co-treated with Glyphosate] results in increased expression of SCAF4 mRNA (PMID 22467014)
- [Surface-Active Agents co-treated with Glyphosate] results in decreased expression of SCD2 mRNA (PMID 22467014)
- [Surface-Active Agents co-treated with Glyphosate] results in increased expression of SEC22A mRNA (PMID 22467014)
- [Surface-Active Agents co-treated with Glyphosate] results in increased expression of SERPINA1 mRNA (PMID 22467014)
- [Surface-Active Agents co-treated with Glyphosate] results in increased expression of SHKBP1 mRNA (PMID 22467014)
- [Surface-Active Agents co-treated with Glyphosate] results in increased expression of SID4 mRNA (PMID 22467014)
- [Surface-Active Agents co-treated with Glyphosate] results in increased expression of SLC25A5 mRNA (PMID 22467014)
- [Surface-Active Agents co-treated with Glyphosate] results in increased expression of SLC6A1 mRNA (PMID 22467014)
- [Surface-Active Agents co-treated with Glyphosate] results in increased expression of SMAD2 mRNA (PMID 22467014)
- [Surface-Active Agents co-treated with Glyphosate] results in increased expression of SMARCB1 mRNA (PMID 22467014)
- [Surface-Active Agents co-treated with Glyphosate] results in increased expression of SMARCC1 mRNA (PMID 22467014)
- [Surface-Active Agents co-treated with Glyphosate] results in increased expression of SRRT mRNA (PMID 22467014)
- [Surface-Active Agents co-treated with Glyphosate] results in increased expression of TFAP2C mRNA (PMID 22467014)
- [Surface-Active Agents co-treated with Glyphosate] results in increased expression of TNIK mRNA (PMID 22467014)
- [Surface-Active Agents co-treated with Glyphosate] results in decreased expression of TOR2A mRNA (PMID 22467014)
- [Surface-Active Agents co-treated with Glyphosate] results in increased expression of TSNAX mRNA (PMID 22467014)
- [Surface-Active Agents co-treated with Glyphosate] results in increased expression of TSPAN1 mRNA (PMID 22467014)
- [Surface-Active Agents co-treated with Glyphosate] results in increased expression of UBE2D2 mRNA (PMID 22467014)
- [Surface-Active Agents co-treated with Glyphosate] results in decreased expression of UBE2G1 mRNA (PMID 22467014)
- [Surface-Active Agents co-treated with Glyphosate] results in increased expression of USP39 mRNA (PMID 22467014)
- [Surface-Active Agents co-treated with Glyphosate] results in increased expression of ZBTB5 mRNA (PMID 22467014)
